N-[2-hydroxy-5-(1-hydroxy-2-{[1-(4-methoxyphenyl)propan-2-yl]amino}ethyl)phenyl]formamide
Type: chemical
Organism: Homo sapiens
Identifier: CHEBI:63082

Targets:
- N-[2-hydroxy-5-(1-hydroxy-2-{[1-(4-methoxyphenyl)propan-2-yl]amino}ethyl)phenyl]formamide (chemical) up-regulates the activity of ADRB1 by chemical activation. PMID 20590599
- N-[2-hydroxy-5-(1-hydroxy-2-{[1-(4-methoxyphenyl)propan-2-yl]amino}ethyl)phenyl]formamide (chemical) up-regulates the activity of ADRB2 by chemical activation. PMID 20590599
- N-[2-hydroxy-5-(1-hydroxy-2-{[1-(4-methoxyphenyl)propan-2-yl]amino}ethyl)phenyl]formamide (chemical) up-regulates the activity of ADRB3 by chemical activation. PMID 20590599